MAP2K2 (mitogen-activated protein kinase kinase 2)
Homo sapiens, iPTMnet

Substrates (phosphorylation sites) (4):
- MAPK1 (mitogen-activated protein kinase 1): T185 (neXtProt); Y187 (neXtProt); T185 (SIGNOR); Y187 (SIGNOR); T185 (UniProt); Y187 (UniProt); PMID 21365009, 8226933, 11971971, 18669648
- MAPK3 (mitogen-activated protein kinase 3): T202 (HPRD); Y204 (HPRD); T202 (neXtProt); Y204 (neXtProt); T202 (SIGNOR); Y204 (SIGNOR); T202 (UniProt); Y204 (UniProt); PMID 17389395, 18669648, 18691976, 19651622, 7687743, 8626767, 15580310, 16497976, 18707149, 19901323, 20068231, 8226933 and 1 more
- CASP9 (caspase 9): T125 (HPRD); PMID 12792650, 18669648
- MAP2K2 (mitogen-activated protein kinase kinase 2): S226 (HPRD); S26 (HPRD); T396 (HPRD); PMID 17192257, 18669648, 20068231, 16964243, 17322306, 18088087, 18691976, 19651622, 20166139
